L-arabinose degradation via L-ribulose in Aeromonas hydrophila subsp. hydrophila (strain ATCC 7966 / DSM 30187 / BCRC 13018 / CCUG 14551 / JCM 1027 / KCTC 2358 / NCIMB 9240 / NCTC 8049)

Class: Carbohydrate degradation

Sub-pathway: D-xylulose 5-phosphate from L-arabinose (bacterial route)
Step 1 of 3: L-arabinose isomerase, gene araA (AHA_1900), UniProt A0KJI0, EC 5.3.1.4
  beta-L-arabinopyranose = L-ribulose [RHEA:14821]
  Cofactors: Mn(2+)
  Function: Catalyzes the conversion of L-arabinose to L-ribulose.
  Evidence for the pathway: by sequence model
